Organism: Mus musculus
Source: miRTarBase
Content: experimentally tested microRNA to target interactions; genes are those of the organism named

Repressed targets with strong evidence (2):
- Mfge8 (milk fat globule EGF and factor V/VIII domain containing): Luciferase reporter assay, qRT-PCR, Western blot; PMID 27538453
- Mtor (mechanistic target of rapamycin kinase): qRT-PCR, Western blot; PMID 26635599

Weak evidence from HITS-CLIP, PMID 21258322 (3):
Asxl2 Comp Slc35d2

Weak evidence from HITS-CLIP, PMID 23597149 (1):
Grik3

microRNA: mmu-miR-99b-5p
